Reaction: 5,6-dihydrouracil:NAD+ oxidoreductase
KEGG reaction R00977

Equation:
5,6-Dihydrouracil + NAD+ <=> Uracil + NADH + H+

Compounds:
NAD+ (C00003, C21H28N7O14P2)
NADH (C00004, C21H29N7O14P2)
H+ (C00080, H)
Uracil (C00106, C4H4N2O2)
5,6-Dihydrouracil (C00429, C4H6N2O2)

Substrate-product pairs:
NAD+ / NADH (RC00001)
Uracil / 5,6-Dihydrouracil (RC00072)

Pathways:
Pyrimidine metabolism (map00240)
beta-Alanine metabolism (map00410)
Pantothenate and CoA biosynthesis (map00770)
Metabolic pathways (map01100)

Modules:
Pyrimidine degradation, uracil => beta-alanine, thymine => 3-aminoisobutanoate (M00046)

Enzymes:
dihydropyrimidine dehydrogenase (NAD+) (EC 1.3.1.1)

Orthologs:
dihydropyrimidine dehydrogenase (NAD+) subunit PreT (preT, K17722): E. coli preT
dihydropyrimidine dehydrogenase (NAD+) subunit PreA (preA, K17723): E. coli preA

Cross-references:
RHEA: 20192
